Pathway: glycolysis
Organism: Rhodococcus erythropolis (strain PR4 / NBRC 100887)

Class: Carbohydrate degradation

Sub-pathway: pyruvate from D-glyceraldehyde 3-phosphate
Step 2 of 5: Phosphoglycerate kinase, gene pgk (RER_30300), UniProt C0ZZF3, EC 2.7.2.3
  (2R)-3-phosphoglycerate + ATP = (2R)-3-phospho-glyceroyl phosphate + ADP [RHEA:14801]
  Location: Cytoplasm
  Evidence for the pathway: by sequence model
Step 4 of 5: Enolase, gene eno (RER_42830), UniProt C1A306, EC 4.2.1.11
  (2R)-2-phosphoglycerate = phosphoenolpyruvate + H2O [RHEA:10164]
  Cofactors: Mg(2+)
  Location: Cytoplasm. Secreted. Cell surface
  Function: Catalyzes the reversible conversion of 2-phosphoglycerate (2-PG) into phosphoenolpyruvate (PEP). It is essential for the degradation of carbohydrates via glycolysis.
  Evidence for the pathway: by sequence model
